Ortholog: phenylalanine dehydrogenase
KEGG ortholog K00270
Symbol: pdh
EC: 1.4.1.20

Reactions catalysed
- L-Phenylalanine + H2O + NAD+ <=> Phenylpyruvate + Ammonia + NADH + H+ (R00688)
- L-Tyrosine + H2O + NAD+ <=> 3-(4-Hydroxyphenyl)pyruvate + Ammonia + NADH + H+ (R09830)

Pathways
- Tyrosine metabolism (map00350)
- Phenylalanine metabolism (map00360)
- Phenylalanine, tyrosine and tryptophan biosynthesis (map00400)
- Metabolic pathways (map01100)
- Biosynthesis of secondary metabolites (map01110)

Functional classification
- Enzymes > 1. Oxidoreductases > 1.4  Acting on the CH-NH2 group of donors > 1.4.1  With NAD+ or NADP+ as acceptor > 1.4.1.20  phenylalanine dehydrogenase

Cross-references
- GO: 0050175

References
- Yamada A et al. Nucleotide sequencing of phenylalanine dehydrogenase gene from Bacillus badius IAM 11059. Biosci Biotechnol Biochem 59:1994-5 (1995) PMID:8535000
- Asano Y et al. Phenylalanine dehydrogenase of Bacillus badius. Purification, characterization and gene cloning. Eur J Biochem 168:153-9 (1987) PMID:3311741
